SBML model, repository sybila/biodivine-boolean-models: Mapk large 19 06 2013 (part 2 of 2)

Logical model representing MAPK cascades activation following EGFR, FGFR3, TGFBR and DNA damage stimuli. Proliferation, Apoptosis and Growth arrest outputs (in blue) provide a readout of the contributions of the three main MAPK pathways (ERK, p38, JNK) to cell fate decision. Input signals are emphasised in pink, whereas the reference MAPK are emphasised in lila.

- MSK: levels 0-1. RPS6KA4 = ribosomal protein S6 kinase, 90kDa, polypeptide 4 RPS6KA5 = ribosomal protein S6 kinase, 90kDa, polypeptide 5 VARIABLE: MSK (any isoform) phosphorylation level MSK1 and MSK2 are potently activated (by phosphorylation) in vivo by ERK1/2 and p38 but not JNK. MSK1 mediates the mitogen-stimulated phoshphorylation of CREB. PMID:15187187 Translocation of ERK into the nucleus activates the mitogen activated and stress-activated protein kinase 1 (MSK1), a histone H3 kinase that can relax chromatin, thus making it more transcriptionally accessible. This alteration in the chromatin state induc
- CREB: levels 0-1. CREB1 = cAMP responsive element binding protein 1 VARIABLE: CREB phosphorylation level MSK1 mediates the mitogen-stimulated phoshphorylation of CREB. PMID:15187187 DUSP1, FOS and BCL2 are CREB target genes. PMID:19815709
- RSK: levels 0-1. RPS6KA1 = ribosomal protein S6 kinase, 90kDa, polypeptide 1 RPS6KA2 = ribosomal protein S6 kinase, 90kDa, polypeptide 2 RPS6KA3 = ribosomal protein S6 kinase, 90kDa, polypeptide 3 RPS6KA6 = ribosomal protein S6 kinase, 90kDa, polypeptide 6 VARIABLE: RSK (any isoform) phosphorylation level RSK2 is a well known ERK substrate in the cytoplasm and has been shown to undergo autophosphorylation after ERK phosphorylation. PMID:15239952 Phosphorylation by both ERKs and their downstream RSKs can stabilise the c-Fos protein for several hours. The combination of these phosphorylations allows c-Fos sustai
- SMAD: levels 0-1. SMAD2 = SMAD family member 2 SMAD3 = SMAD family member 3 SMAD4 = SMAD family member 4 VARIABLE: SMAD gene (any isoform) expression level Smad-dependent gene expression can provoke p38 activation in response to TGFbeta. GADD45beta was identified as the TGFbeta-inducible gene whose expression activates the p38 pathway. PMID:21614932
- MTK1: levels 0-1. MAP3K4 = mitogen-activated protein kinase kinase kinase 4 VARIABLE: MTK1 phosphorylation level The delayed activation of p38 by TGFbeta is mediated mainly by Smad-dependent GADD45beta expression and by its subsequent activation of MTK1. Expression of GADD45 genes in mammalian cells strongly activates co-expressed MTK1, as well as p38 and JNK, the MAPKs downstream of MTK1. PMID:21614932
- SPRY: levels 0-1. SPRY2 = sprouty homolog 2 (Drosophila) VARIABLE: SPRY2 phosphorylation level Spry is induced by activated ERK, through phosphorylation on Tyr55. It positively regulates EGFR signalling by sequestering Cbl, whereas it negatively regulates FGFR signalling by sequestering Grb2 from FSR2. PMID:15173823
- RAF: levels 0-1. RAF1 = v-raf-1 murine leukemia viral oncogene homolog 1 BRAF = v-raf murine sarcoma viral oncogene homolog B1 ARAF = v-raf murine sarcoma 3611 viral oncogene homolog VARIABLE: RAF (any isoform) phosphorylation Once activated, Raf family members are capable of initiating the phosphorylation cascade, whereby Raf activates MEK, and MEK in turn activates ERK. PMID:17496910 PKCalpha directly phosphorylates and activates Raf-1. PMID:8321321 Activated Ras recruits cytoplasmic Raf (MAPKKK) for activation. There are three mammalian serine/threonine Raf kinases: A-Raf, B-Raf, and Raf-1 (also known as C-
- GAB1: levels 0-1. GAB1 = GRB2-associated binding protein 1 VARIABLE: GAB1 phosphorylation level Grb2 recruits the docking protein Gab1, which is tyrosine phosphorylated by EGFR or FGFR, leading to recruitment and activation of the PI3K-Akt cell survival pathway. PMID:15567848 Recruitment of PI 3-kinase by Gab1 results in a positive-feedback loop mediated by binding of the PH domain of Gab1 to the product of PI3-kinase activation, phosphatidylinositol-3,4,5-triphosphate. PMID:15199124
- PDK1: levels 0-1. PDK1 = pyruvate dehydrogenase kinase, isozyme 1 VARIABLE: PDK1 activation level PDK1 is a PI3K target, leading to activation of p70 and subsequent cell growth. Signaling proteins with pleckstrin-homology (PH) domains accumulate at sites of PI3K activation by directly binding to PI(3,4,5)P3. Of particular interest are the protein serine-threonine kinases Akt and phosphoinositide-dependent kinase 1 (PDK1). Association with PI(3,4,5)P3 at the membrane brings these proteins into proximity and facilitates phosphorylation of Akt by PDK1. This phosphorylation stimulates the catalytic activity of Akt,
- p70: levels 0-1. RPS6KB1 = ribosomal protein S6 kinase, 70kDa, polypeptide 1 RPS6KB2 = ribosomal protein S6 kinase, 70kDa, polypeptide 2 VARIABLE: p70 (any isoform) phosphorylation level PDK1 is a PI3K target, leading to activation of p70 (through phosphorylation) and subsequent cell growth. PMID:12040186 p70 activation requires both ERK cascade and PI3K/AKT cascade, at least in some cell types. PMID:11940578, PMID:10601235, PMID:11431469
- p14: levels 0-1. CDKN2A = cyclin-dependent kinase inhibitor 2A (melanoma, p16, inhibits CDK4) VARIABLE: p14 activation level MYC inhibits p16, whereas it activates p14. The MDM2 gene is transcriptionally inhibited by p14. PMID:17158541
- FOXO3: levels 0-1. FOXO3 = forkhead box O3 VARIABLE: FOXO3 phosphorylation level JNK phosphorylates MST1 at serine 82, which leads to the enhancement of MST1 activation. The activation of MST1 phosphorylates FOXO3 at serine 207 and promotes cell death. PMID:20028971 FOXO3a promotes apoptosis through activation of PUMA. PMID:20978166 Phosphorylation of FOXO3 by Akt creates a binding site for the 14-3-3 family of proteins. The complex of FOXO3 and 14-3-3 is retained in the cytosol, blocking transcription of genes normally stimulated by FOXO3. PMID:12040186
- RAS: levels 0-1. HRAS = v-Ha-ras Harvey rat sarcoma viral oncogene homolog KRAS = v-Ki-ras2 Kirsten rat sarcoma viral oncogene homolog NRAS = neuroblastoma RAS viral (v-ras) oncogene homolog VARIABLE: RAS (any isoform) phosphorylation level Grb2 molecules recruit the nucleotide exchange factor SOS, leading to the activation of the Ras-MAPK signaling cascade. Most of the signals activating the ERK pathway are initiated through receptor-mediated activation of the small G-protein, Ras. Ras is a membrane-bound protein activated through the exchange of bound GDP to GTP. The process of activating Ras thereby require
- SOS: levels 0-1. SOS1 = son of sevenless homolog 1 (Drosophila) SOS2 = son of sevenless homolog 2 (Drosophila) VARIABLE: SOS (any isoform) recruitment by GRB2 Sos is recruited from the cytosol to the plasma membrane as a result of its constitutive interaction with Grb2. It is in an autoinhibited state. PMID:17496910 The signaling pathways activated by FGFRs substantially overlap with those activated by EGFRs. Grb2 molecules bound to FRS2 recruit the nucleotide exchange factor SOS, leading to the activation of the Ras-MAPK signaling cascade. The process of activating Ras requires the recruitment of proteins res
- MDM2: levels 0-1. MDM2 = Mdm2, p53 E3 ubiquitin protein ligase homolog (mouse) VARIABLE: MDM2 gene expression level The Mdm2 protein is involved in an autoregulatory feedback loop with p53, thus controlling its activity. Increased p53 levels transactivate the MDM2 promoter causing its upregulation. The translated protein then binds to p53 and transports it to the proteasome for ubiquitin-mediated degradation. The resultant lowered p53 levels then reduce the levels of Mdm2. The MDM2 gene is, in turn, transcriptionally inhibited by p14, providing another fine level of control for p53 activity. PMID:17158541 Effec
- BCL2: levels 0-1. BCL2 = B-cell CLL/lymphoma 2 VARIABLE: BCL2 activation level (implies gene expression) Modelling hypotheses: CREB is needed for BCL2 gene expression, AKT is needed for BCL2 activation. DUSP1, FOS, BCL2 are CREB target genes. PMID:19815709 Akt phosphorylation of the apoptosis-inducing protein Bad creates a binding site for 14-3-3 proteins and prevents Bad from binding to Bcl-2 family members Bcl-2 and Bcl-XL, thus releasing them for a cell survival response. PMID:12040186
- TAK1: levels 0-1. MAP3K7 = mitogen-activated protein kinase kinase kinase 7 VARIABLE: TAK1 phosphorylation level Activated TGFBR1/TGFBR2 complex attracts the TAB2/TAB3 proteins which promote activation of TAK1 (by phosphorylation), leading to activation of p38 and JNK. PMID:20060931
- MAP3K1_3: levels 0-1. MAP3K1 = mitogen-activated protein kinase kinase kinase 1 MAP3K2 = mitogen-activated protein kinase kinase kinase 2 MAP3K3 = mitogen-activated protein kinase kinase kinase 3 VARIABLE: MAP3K1/2/3 (any isoform) phosphorylation level The GTP-dependent coupling of MEKK1 to Ras indicates that MEKK1 may be an effector for those agonists that recruit JNK through Ras-dependent mechanisms. MEKK1 selectively activates the endogenous JNK pathway. MEKK1 can activate MEK4 and MEK7 in vivo. MEKK2 and MEKK3 can activate JNK, p38 and ERK pathways. PMID:11274345
- PTEN: levels 0-1. PTEN = phosphatase and tensin homolog VARIABLE: PTEN protein expression level p53 induces transcription of the PTEN gene and elevates cellular levels of the PTEN protein, which in turn inhibits activation of Akt. PMID:12217521

Logical rules
- Apoptosis: level 1 if ERK = 0 and p53 = 1 and FOXO3 = 1 and BCL2 = 0; otherwise 0
   inputs: ERK (inhibits), p53 (activates), FOXO3 (activates), BCL2 (inhibits)
- Growth_Arrest: level 1 if p21 = 1; otherwise 0
   inputs: p21 (activates)
- Proliferation: level 1 if p21 = 0 and MYC = 1 and p70 = 1; otherwise 0
   inputs: p21 (inhibits), MYC (activates), p70 (activates)
- ERK: level 1 if MEK1_2 = 1; otherwise 0
   inputs: MEK1_2 (activates)
- p38: level 1 if TAOK = 0 and DUSP1 = 0 and MTK1 = 0 and TAK1 = 0 and MAP3K1_3 = 1 or TAOK = 0 and DUSP1 = 0 and MTK1 = 0 and TAK1 = 1 or TAOK = 0 and DUSP1 = 0 and MTK1 = 1 or TAOK = 0 and DUSP1 = 1 and MTK1 = 0 and TAK1 = 1 and MAP3K1_3 = 1 or TAOK = 0 and DUSP1 = 1 and MTK1 = 1 and TAK1 = 0 and MAP3K1_3 = 1 or TAOK = 0 and DUSP1 = 1 and MTK1 = 1 and TAK1 = 1 or TAOK = 1 and DUSP1 = 0 or TAOK = 1 and DUSP1 = 1 and MTK1 = 0 and TAK1 = 0 and MAP3K1_3 = 1 or TAOK = 1 and DUSP1 = 1 and MTK1 = 0 and TAK1 = 1 or TAOK = 1 and DUSP1 = 1 and MTK1 = 1; otherwise 0
   inputs: TAOK (activates), DUSP1 (inhibits), MTK1 (activates), TAK1 (activates), MAP3K1_3 (activates)
- JNK: level 1 if TAOK = 0 and DUSP1 = 0 and MTK1 = 0 and TAK1 = 0 and MAP3K1_3 = 1 or TAOK = 0 and DUSP1 = 0 and MTK1 = 0 and TAK1 = 1 or TAOK = 0 and DUSP1 = 0 and MTK1 = 1 or TAOK = 0 and DUSP1 = 1 and MTK1 = 0 and TAK1 = 1 and MAP3K1_3 = 1 or TAOK = 0 and DUSP1 = 1 and MTK1 = 1 and TAK1 = 0 and MAP3K1_3 = 1 or TAOK = 0 and DUSP1 = 1 and MTK1 = 1 and TAK1 = 1 or TAOK = 1 and DUSP1 = 0 or TAOK = 1 and DUSP1 = 1 and MTK1 = 0 and TAK1 = 0 and MAP3K1_3 = 1 or TAOK = 1 and DUSP1 = 1 and MTK1 = 0 and TAK1 = 1 or TAOK = 1 and DUSP1 = 1 and MTK1 = 1; otherwise 0
   inputs: TAOK (activates), DUSP1 (inhibits), MTK1 (activates), TAK1 (activates), MAP3K1_3 (activates)
- p53: level 1 if p38 = 0 and ATM = 1 and MDM2 = 0 or p38 = 1 and ATM = 0 and MDM2 = 0 or p38 = 1 and ATM = 1; otherwise 0
   inputs: p38 (activates), ATM (activates), MDM2 (inhibits)
- p21: level 1 if p53 = 1 and AKT = 0; otherwise 0
   inputs: p53 (activates), AKT (inhibits)
- TGFBR: level 1 if TGFBR_stimulus = 1; otherwise 0
   inputs: TGFBR_stimulus (activates)
- EGFR: level 1 if EGFR_stimulus = 0 and GRB2 = 0 and PKC = 0 and SPRY = 1 or EGFR_stimulus = 1 and GRB2 = 0 and PKC = 0; otherwise 0
   inputs: EGFR_stimulus (activates), GRB2 (inhibits), PKC (inhibits), SPRY (activates)
- FGFR3: level 1 if FGFR3_stimulus = 1 and GRB2 = 0 and PKC = 0; otherwise 0
   inputs: FGFR3_stimulus (activates), GRB2 (inhibits), PKC (inhibits)
- ATM: level 1 if DNA_damage = 1; otherwise 0
   inputs: DNA_damage (activates)
- TAOK: level 1 if ATM = 1; otherwise 0
   inputs: ATM (activates)
- MAX: level 1 if p38 = 1; otherwise 0
   inputs: p38 (activates)
- GRB2: level 1 if TGFBR = 0 and EGFR = 0 and FRS2 = 1 or TGFBR = 0 and EGFR = 1 or TGFBR = 1; otherwise 0
   inputs: TGFBR (activates), EGFR (activates), FRS2 (activates)
- FRS2: level 1 if FGFR3 = 1 and GRB2 = 0 and SPRY = 0; otherwise 0
   inputs: FGFR3 (activates), GRB2 (inhibits), SPRY (inhibits)
- PI3K: level 1 if GAB1 = 0 and RAS = 1 and SOS = 1 or GAB1 = 1; otherwise 0
   inputs: GAB1 (activates), RAS (activates), SOS (activates)
- AP1: level 1 if FOS = 0 and ATF2 = 1 and JUN = 1 or FOS = 1 and JUN = 1; otherwise 0
   inputs: FOS (activates), ATF2 (activates), JUN (activates)
- PPP2CA: level 1 if p38 = 1; otherwise 0
   inputs: p38 (activates)
- MEK1_2: level 1 if AP1 = 0 and PPP2CA = 0 and RAF = 0 and MAP3K1_3 = 1 or AP1 = 0 and PPP2CA = 0 and RAF = 1; otherwise 0
   inputs: AP1 (inhibits), PPP2CA (inhibits), RAF (activates), MAP3K1_3 (activates)
- DUSP1: level 1 if CREB = 1; otherwise 0
   inputs: CREB (activates)
- MYC: level 1 if MAX = 0 and AKT = 1 and MSK = 1 or MAX = 1 and MSK = 1; otherwise 0
   inputs: MAX (activates), AKT (activates), MSK (activates)
- AKT: level 1 if PDK1 = 1 and PTEN = 0; otherwise 0
   inputs: PDK1 (activates), PTEN (inhibits)
- PLCG: level 1 if EGFR = 0 and FGFR3 = 1 or EGFR = 1; otherwise 0
   inputs: EGFR (activates), FGFR3 (activates)
- PKC: level 1 if PLCG = 1; otherwise 0
   inputs: PLCG (activates)
- GADD45: level 1 if p53 = 0 and SMAD = 1 or p53 = 1; otherwise 0
   inputs: p53 (activates), SMAD (activates)
- ELK1: level 1 if ERK = 0 and p38 = 0 and JNK = 1 or ERK = 0 and p38 = 1 or ERK = 1; otherwise 0
   inputs: ERK (activates), p38 (activates), JNK (activates)
- FOS: level 1 if ERK = 1 and ELK1 = 0 and CREB = 1 and RSK = 1 or ERK = 1 and ELK1 = 1 and RSK = 1; otherwise 0
   inputs: ERK (activates), ELK1 (activates), CREB (activates), RSK (activates)
- ATF2: level 1 if p38 = 0 and JNK = 1 or p38 = 1; otherwise 0
   inputs: p38 (activates), JNK (activates)
- JUN: level 1 if JNK = 1; otherwise 0
   inputs: JNK (activates)
- MSK: level 1 if ERK = 0 and p38 = 1 or ERK = 1; otherwise 0
   inputs: ERK (activates), p38 (activates)
- CREB: level 1 if MSK = 1; otherwise 0
   inputs: MSK (activates)
- RSK: level 1 if ERK = 1; otherwise 0
   inputs: ERK (activates)
- SMAD: level 1 if TGFBR = 1; otherwise 0
   inputs: TGFBR (activates)
- MTK1: level 1 if GADD45 = 1; otherwise 0
   inputs: GADD45 (activates)
- SPRY: level 1 if ERK = 1; otherwise 0
   inputs: ERK (activates)
- RAF: level 1 if ERK = 0 and AKT = 0 and PKC = 0 and RAS = 1 or ERK = 0 and AKT = 0 and PKC = 1; otherwise 0
   inputs: ERK (inhibits), AKT (inhibits), PKC (activates), RAS (activates)
- GAB1: level 1 if GRB2 = 0 and PI3K = 1 or GRB2 = 1; otherwise 0
   inputs: GRB2 (activates), PI3K (activates)
- PDK1: level 1 if PI3K = 1; otherwise 0
   inputs: PI3K (activates)
- p70: level 1 if ERK = 1 and PDK1 = 1; otherwise 0
   inputs: ERK (activates), PDK1 (activates)
- p14: level 1 if MYC = 1; otherwise 0
   inputs: MYC (activates)
- FOXO3: level 1 if JNK = 1 and AKT = 0; otherwise 0
   inputs: JNK (activates), AKT (inhibits)
- RAS: level 1 if PLCG = 0 and SOS = 1 or PLCG = 1; otherwise 0
   inputs: PLCG (activates), SOS (activates)
- SOS: level 1 if GRB2 = 1 and RSK = 0; otherwise 0
   inputs: GRB2 (activates), RSK (inhibits)
- MDM2: level 1 if p53 = 0 and AKT = 1 and p14 = 0 or p53 = 1 and p14 = 0; otherwise 0
   inputs: p53 (activates), AKT (activates), p14 (inhibits)
- BCL2: level 1 if AKT = 1 and CREB = 1; otherwise 0
   inputs: AKT (activates), CREB (activates)
- TAK1: level 1 if TGFBR = 1; otherwise 0
   inputs: TGFBR (activates)
- MAP3K1_3: level 1 if RAS = 1; otherwise 0
   inputs: RAS (activates)
- PTEN: level 1 if p53 = 1; otherwise 0
   inputs: p53 (activates)